Reaction: Acceptor + 11beta,21-Dihydroxy-5beta-pregnane-3,20-dione <-> Reduced acceptor + Corticosterone (SABIO-RK)